MNXR181563: alcohol dehydrogenase [NAD(P)+]

Reaction: NADH (MNXM10) + H(+) (MNXM1) + abieta-7,13-dien-18-al (MNXM490943) = levopimaradienol (MNXM734877) + NAD(+) (MNXM8)
Mass and charge balanced.
Compounds:
- NADH (MNXM10; chebi:57945), C21H27N7O14P2, charge -2, SMILES NC(=O)C1=CN([C@@H]2O[C@H](COP(=O)([O-])OP(=O)([O-])OC[C@H]3O[C@@H](N4C=NC5=C4N=CN=C5N)[C@H](O)[C@@H]3O)[C@@H](O)[C@H]2O)C=CC1
- H(+) (MNXM1; mnx:PROTON), H, charge 1, SMILES [H+]
- abieta-7,13-dien-18-al (MNXM490943; chebi:29509), C20H30O, charge 0, SMILES CC(C)C1=CC2=CC[C@@H]3[C@](C)(CCC[C@@]3(C)C=O)[C@H]2CC1
- levopimaradienol (MNXM734877; metacycM:CPD-8705), C20H32O, charge 0, SMILES CC(C)C1=CC[C@H]2C(=C1)CCC1[C@](C)(CO)CCC[C@@]12C
- NAD(+) (MNXM8; chebi:57540), C21H26N7O14P2, charge -1, SMILES NC(=O)C1=CC=C[N+]([C@@H]2O[C@H](COP(=O)([O-])OP(=O)([O-])OC[C@H]3O[C@@H](N4C=NC5=C4N=CN=C5N)[C@H](O)[C@@H]3O)[C@@H](O)[C@H]2O)=C1
EC numbers: 1.1.1.71 (alcohol dehydrogenase [NAD(P)(+)])

The same reaction in each source database:
- ModelSEED rxn36237 (alcohol dehydrogenase [NAD(P)+]; ALCOHOL-DEHYDROGENASE-NADP+-RXN.c.metaexp.CPD-8693_CPD-8705_NAD_NADH; alcohol dehydrogenase [NAD(P)]; alcohol:NAD(P)+ oxidoreductase; aldehyde reductase (NADPH/NADH); retinal reductase): NAD + levopimaradienol = NADH + H+ + Abietal
